MNXR207009: reaction in the MetaNetX namespace

Reaction: Tolcapone 3-Beta-D-Glucuronide [side 1] + H(+) [side 1] + ADP [side 1] + phosphate [side 1] = Tolcapone 3-Beta-D-Glucuronide [side 2] + ATP [side 1] + H2O [side 1]
Mass and charge balanced. Transport between compartments.

The same reaction in each source database:
- VMH TOLCP_GLCabc: Water [cytosol] + ATP [cytosol] + Tolcapone 3-Beta-D-Glucuronide [extracellular] => h [cytosol] + ADP [cytosol] + hydrogenphosphate [cytosol] + Tolcapone 3-Beta-D-Glucuronide [cytosol]
